EC 3.1.1.11: pectinesterase (BRENDA) (part 1 of 14)
Reaction: Pectin + n H2O = n methanol + pectate
Class: Hydrolases > Acting on ester bonds > Carboxylic-ester hydrolases
Synonyms: More, pectin demethoxylase, pectin methoxylase, pectin methylesterase, pectase, pectin methyl esterase, pectinoesterase, pectofoetidin, PE, PME, P65, PMT, luPME, RIP, Nicotiana tabacum pollen tube PME1, NtPPME1, thermally tolerant pectin methylesterase, TT-PME, pollen specific PME, AtPME1, pectinesterase, pectinmethylesterase, pectine methylesterase, Sal k 1, PMEU1, PME1, pectin esterase, Novoshape, PME I, PME II, PME III, PME31, pectin methylesterase 3, PME3, HMS, Ole e 11, Ole e 11.0101, Ole e 11.0102, thermolabile pectin methylesterase, TL-PME, PME4, PME2, PME9, PME5, PME6, PME7, PME8, MICRO 2764, PEST 2, MICRO 2676, PEST 1, pmeA, PME35, PMEP, pectin methyl-esterase, PE2, S6PE, cell wall pectin methylesterase, AtPME3, salt-dependent pectin methylesterase, pectin methyltesterase, CtPME, Cthe_2949, PemB, XOO2696, Xoo, PME34, type I PME, pectin methylesterase31, psectin methylesterase, At1g23200, hms-1, Sl-PME, CsPME, pectinesterase 31, BcPME1, Ani-PME2, pmeB, pme-zj5a
KEGG pathways: Pentose and glucuronate interconversions
MetaCyc pathways: pectin degradation I; pectin degradation II

Protein:
- Phytophthora infestans, Solanum lycopersicum, Glycine max, Aspergillus foetidus, Naganishia albida, Carica papaya, Acrocylindrium sp., Alternaria humicola, Alternaria infectoria, Aspergillus carbonarius, Aspergillus japonicus, Aspergillus niger, Athelia rolfsii, Botrytis cinerea, Chaetomium globosum, Citrus limon, Citrus reticulata, Citrus sinensis, Clostridium aurantibutyricum, Clostridium multifermentans, Colletotrichum gloeosporioides, Colletotrichum trifolii, Coniella diplodiella, Corynebacterium sp., cranberry, Curvularia lunata, Epicoccum nigrum, Erwinia sp., Fusarium oxysporum, Fusarium sambucinum, Fusarium sp., Gaeumannomyces graminis, Gilbertella persicaria, Gymnoascus dankaliensis, Kluyveromyces marxianus, Lasiodiplodia theobromae, Macrosporium cladosporioides, Monilinia fructicola, Neofusicoccum ribis, Nigrospora sphaerica, Oculimacula yallundae, Oospora sp., Paecilomyces fulvus, Pellicularia filamentosa, Penicillium chrysogenum, Penicillium sp., Physalospora obtusa, Physalospora sp., Ralstonia solanacearum, Sclerotinia libertiana, Sclerotinia sclerotiorum, Stemphylium botryosum, Thanatephorus cucumeris, Torulopsis candida, Trichoderma viride, Trichothecium roseum, Vicia faba, Xanthomonas citri pv. malvacearum, Citrus natsudaidai, Linum usitatissimum, Phelipanche aegyptiaca, Sitophilus oryzae, Dickeya chrysanthemi, Dickeya chrysanthemi B374, Phaseolus vulgaris, Saccharomyces cerevisiae, Dickeya chrysanthemi 3937, Pisum sativum, Nicotiana tabacum, Aspergillus aculeatus, Arabidopsis thaliana, Capsicum annuum, Actinidia chinensis, Diospyros kaki, Daucus carota, Lactuca sativa, Citrus reticulata × Citrus sinensis, Nicotiana benthamiana, Oryza sativa, Populus trichocarpa, Aspergillus pseudoglaucus, Aspergillus sp., Citrus sp., Prunus armeniaca, Aspergillus flavus, Mucor racemosus, Penicillium citrinum, Rhizoctonia solani, Rhizopus stolonifer, Vitis vinifera, Daucus carota subsp. sativus, Xanthomonas campestris pv. campestris, Penicillium oxalicum, Penicillium oxalicum SX6, Aspergillus flavus NRRL3357, Apium graveolens, Nicotiana attenuata, Solanum nigrum, Datura inoxia, Datura metel, Datura stramonium, Solanum betaceum [Foerster 1988, Markovic 1986, Moustacas 1986, Markovic 1985a, Foerster 1985, Finzenhagen 1984, Lourenco 1984, Versteeg 1979, Markovic 1974, Manabe 1973, Kimura 1973, Gaffe 1992, Warrilow 1994, Gaffe 1997, Nun 1996, Shen 1999, Giovane 1996, Heikinheimo 1991, Laats 1997, Gainvors 1994, Markovic 1992, Pitkänen 1992, Lim 1993, Moustacas 1991, Nari 1991]
- further papers [Shevchik 1996, van Alebeek 2003, Semenova 2003, Terefe 2002, Fachin 2002, Terefe 2004, Laurent 2000, Van Den Broeck 2000, Lee 2003, Willats 2001, Li 2002, Dirix 2005, Tian 2006, Duvetter 2005, Castro 2004, Ciardiello 2004, Ly-Nguyen 2004, Anthon 2006, Verlent 2004, Rico 2007, Verlent 2007, Carbonell 2006, Dorokhov 2006, Duvetter 2006, Pelloux 2007]
- further papers [Arotupin 2008, Cameron 2008, Luzio 2008, Van Buggenhout 2008, Plaza 2008, Diano 2008, Sampedro 2008, Lewis 2008, Mach 2008, Hewezi 2008, Dedeurwaerder 2009, Karakus 2008, Suryam 2008, Tran 2007, Bruhn 2009, Lacampagne 2010, Jolie 2010, Guenin 2011, Hsiao 2011, Spelbrink 2014, Tu 2014, Jiang 2014, Vandevenne 2011, Savary 2013, Lionetti 2012]
- further papers [Jiang 2013, Dixit 2013, Kant 2012, Torres 2016, de los Santos 2020]
- 71; Aspergillus niger, Aspergillus niger 71 [Lobarzewski 1985]
- A-3; Aspergillus oryzae, Aspergillus oryzae A-3 [Lim 1983, Ueda 1982]
- Flandria prince; Solanum lycopersicum [Guiavarc'h 2003]
- IFO 6146; Athelia rolfsii [Yoshihara 1977]
- Indian paintbrush; Castilleja indivisa [Lewis 2008]
- Jalapeno chili pepper; Capsicum annuum [Mejia-Cordova 2005]
- KBN616; Aspergillus oryzae, Aspergillus oryzae KBN616 [Kitamoto 1999]
- LV 10, two pectin hydrolases: I and II; Aureobasidium pullulans [Manachini 1988]
- Malatya apricot; Prunus armeniaca [Karakus 2009, Ozler 2008]
- Marsh grapefruit; Citrus x paradisi, Citrus x paradisi Marsh grapefruit [Corredig 2000]
- Pepino Almerica; Cucumis sativa [Guiavarc'h 2003]
- QM9414; Trichoderma reesei, Trichoderma reesei QM9414 [Markovic 1985b]
- Tarocco, Moro, Sanguinello, and Navel; Citrus sinensis [Ingallinera 2005]
- Valencia orange; Citrus sinensis [Lee 2008]
- a plant pathogen, strain B374; Dickeya chrysanthemi [Fries 2007]
- alfalfa; Medicago sativa [Versteeg 1979]
- also known as Dickeya dadantii; Dickeya chrysanthemi [Mercadante 2013]
- apricot; Prunus armeniaca [Versteeg 1979]
- banana, cv. Cavendish and Chiquita; Musa acuminata [Ly-Nguyen 2004]
- cells cultured in the presence of PME from orange peel; Lilium formosanum, Nicotiana tabacum [Bosch 2005]
- cultivar Elsanta; Fragaria x ananassa [Draye 2008]
- cultivar Fuji; Malus sp. [Zhi 2008]
- cultivar Kaohsiung No. 8; Glycine max [Wu 2010]
- cultivar Micro Tom; Solanum lycopersicum [Oikawa 2011]
- cultivar Paluma; Psidium guajava [Leite 2005]
- cultivar Predilecta; Psidium guajava [Carvalho 2008]
- cultivar Rutgers; Solanum lycopersicum [de Freitas 2012]
- cultivar Samsun NN; Nicotiana tabacum [Gasanova 2008]
- cultivar Valencia; Citrus sinensis [Hirsch 2008, Videcoq 2011, Cameron 2011]
- cultivars Desiree, Montrose, and Pentland Dell; Solanum phureja [Ross 2011]
- cultivars Marisol, Clemenules, Ortanique and Clemenvilla; Citrus reticulata [Hirsch 2011]
- cultivars Mayan Gold and Inca Sun; Solanum tuberosum [Ross 2011]
- cultivars Navelina, Salustiana, and Navelate; Citrus sinensis [Hirsch 2011]
- cultivars Verna and Primofiori; Citrus limon [Hirsch 2011]
- cv. Canendish, banana; Musa acuminata, Musa domestica [Ly-Nguyen 2003]
- cv. Dongjinbyeo, diverse PME genes, contains 43 different types of pectin methyltesterases, PMEs; Oryza sativa [Jeong 2015]
- cv. Elsanta, strawberry; Fragaria x ananassa [Ly Nguyen 2002]
- cv. Indian Summer; Hippophae rhamnoides subsp. mongolica [Harrison 2006]
- cv. Moneymaker, in the tomato genome, there exists 79 PMEs with temporally and spatially regulated expression; Solanum lycopersicum [Jeong 2018]
- cv. Nausica and Arancha, highest enzyme activity at the beginning of the season; Cichorium intybus [Thonar 2006]
- cv. Nules and Marisol; Citrus reticulata [Carbonell 2006]
- cv. Pera-Rio; Citrus sinensis [Do Amaral 2005]
- different varieties; Capsicum frutescens [Arancibia 2006]
- diverse isozymes, overview; Arabidopsis thaliana [Pelloux 2007]
- dodder; Cuscuta pentagona [Lewis 2008]
- ecotype Col-0; Arabidopsis thaliana [De-la-Pena 2008]
- ecotype Columbia-0; Arabidopsis thaliana [Raiola 2011, Hongo 2012]
- four isozymes; Solanum lycopersicum [Plaza 2007]
- green bean; Phaseolus vulgaris [Anthon 2006]
- i.e. Malpighia punicifolia, two isozymes PME1 and PME2; Malpighia glabra [de Assis 2007]
- i.e. apple; Malus sp. [Versteeg 1979]
- i.e. artichoke; Helianthus tuberosus [Versteeg 1979]
- i.e. avocado; Persea americana [Versteeg 1979]
- i.e. banana; Musa acuminata [Versteeg 1979]
- i.e. barley; Hordeum vulgare [Versteeg 1979]
- i.e. cacao; Theobroma cacao [Versteeg 1979]
- i.e. carrot; Daucus carota [Versteeg 1979]
- i.e. cauliflower; Brassica oleracea [Versteeg 1979]
- i.e. cucumber; Cucumis sativus [Versteeg 1979]
- i.e. french bean; Phaseolus vulgaris [Versteeg 1979]
- i.e. gooseberry; Ribes sp. [Versteeg 1979]
- i.e. grape; Vitis sp. [Versteeg 1979]
- i.e. grapefruit; Citrus x paradisi [Versteeg 1979]
- i.e. guave; Psidium guajava [Versteeg 1979]
- i.e. lilac; Syringa vulgaris [Versteeg 1979]

References:
[Foerster 1988] Foerster, H. Pectinesterases from Phytophthora infestans (1988), Methods Enzymol., 161, 355-361.
[Markovic 1986] Markovic, O.; Jörnvall, H. Pectinesterase. The primary structure of the tomato enzyme (1986), Eur. J. Biochem., 158, 455-462.
[Manachini 1988] Manachini, P.L.; Parini, C.; Fortina, M.G. Pectic enzymes from Aureobasidium pullulans LV 10 (1988), Enzyme Microb. Technol., 10, 682-685.
[Moustacas 1986] Moustacas, A.M.; Nari, J.; Diamantidis, G.; Noat, C.; Crasnier, M Electrostatic effects and the dynamics of enzyme reactions at the surface of plant cells. 2. The role of pectin methyl esterase in the modulation of electrostatic effects in soybean cell walls (1986), Eur. J. Biochem., 155, 191-197.
[Markovic 1985a] Markovic, O.; Machova, E. Immobilization of pectin esterase from tomatoes and Aspergillus foetidus on various supports (1985), Collect. Czech. Chem. Commun., 50, 2021-2027.
[Lobarzewski 1985] Lobarzewski, J.; Fiedurek, J.; Ginalska, G.; Wolski, T. New matrices for the purification of pectinases by affinity chromatography (1985), Biochem. Biophys. Res. Commun., 131, 666-674.
[Markovic 1985b] Markovic, O.; Slezarik, A.; Labudova, I. Purification and characterization of pectinesterase and polygalacturonase from Trichoderma reesei (1985), FEMS Microbiol. Lett., 27, 267-271.
[Foerster 1985] Foerster, H.; Rasched, I. Purification and characterization of extracellular pectinesterases from Phytophtora infestans (1985), Plant Physiol., 77, 109-112.
[Finzenhagen 1984] Finzenhagen, U.; Emeis, C.C. Pectinesterase from yeast Cryptococcus albidus (1984), Eur. Congr. Biotechnol., 3, 397-401.
[Lourenco 1984] Lourenco, E.J.; Catutani, A.T. Purification and properties of pectinesterase from papaya (1984), J. Sci. Food Agric., 35, 1120-1127.
[Lim 1983] Lim, J.Y.; Fujio, Y.; Ueda, S. Purification and characterization of pectinesterase and pectin lyase from Aspergillus oryzae A-3 (1983), J. Appl. Biochem., 5, 91-98.
[Ueda 1982] Ueda, S.; Fujio, Y.; Lim, H.Y. Production and some properties of pectic enzymes from Aspergillus oryzae A-3 (1982), J. Appl. Biochem., 4, 524-532.
[Versteeg 1979] Versteeg, C. Pectinesterases from the orange fruit - their purification, general characteristics and juice cloud destabilizating properties (1979), Agric. Res. Rep. (Versl. Landbouwkd. Onderz.), 892, 1-109.
[Yoshihara 1977] Yoshihara, O.; Matsuo, T.; Kaji, A. Purification and properties of acid pectinesterase from Corticium rolfsii (1977), Agric. Biol. Chem., 41, 2335-2341.
[Markovic 1974] Markovic, O. Tomato pectin esterase - characterization of one of its multiple forms (1974), Collect. Czech. Chem. Commun., 39, 908-913.
[Manabe 1973] Manabe, M. Purification and properties of Citrus natsudaidai pectinesterase (1973), Agric. Biol. Chem., 37, 1487-1491.
[Kimura 1973] Kimura, H.; Uchino, F.; Mizushima, S. Purification and properties of pectinesterase from Acrocylindrium (1973), Agric. Biol. Chem., 37, 1209-1210.
[Gaffe 1992] Gaffe, J.; Morvan, C.; Jauneau, A.; Demarty, M. Partial purification of flax cell wall pectin methylesterase (1992), Phytochemistry, 31, 761-765.
[Warrilow 1994] Warrilow, A.G.S.; Turner, R.J.; Jones, M.G. A novel form of pectinesterase in tomato (1994), Phytochemistry, 35, 863-868.
[Gaffe 1997] Gaffe, J.; Tiznado, M.E.; Handa, A.K. Characterization and functional expression of a ubiquitously expressed tomato pectin methylesterase (1997), Plant Physiol., 114, 1547-1556.
[Nun 1996] Nun, N.B.; Ben-Hod, G.; Lavi, E.; Mayer, A.M. Purification of pectin methylesterase from Orobanche aegyptiaca (1996), Phytochemistry, 41, 403-406.
[Shen 1999] Shen, Z.; Manning, G.; Reese, J.C.; Reeck, G.R. Pectin methylesterase from the rice weevil, Sitophilus oryzae (L.) (Coleoptera: curculionidae): purification and characterization (1999), Insect Biochem. Mol. Biol., 29, 209-214.
[Giovane 1996] Giovane, A.; Laratta, B.; Loiudice, R.; Quagliuolo, L.; Castaldo, D.; Servillo, L. Determination of residual pectin methylesterase activity in food products (1996), Biotechnol. Appl. Biochem., 23, 181-184.
[Kitamoto 1999] Kitamoto, N.; Okada, H.; Yoshino, S.; Ohmiya, K.; Tsukagoshi, N. Pectin methylesterase gene (pmeA) from Aspergillus oryzae KBN616: its sequence analysis and overexpression, and characterization of the gene product (1999), Biosci. Biotechnol. Biochem., 63, 120-124.
[Heikinheimo 1991] Heikinheimo, R.; Hemilä, H.; Pakkanen, R.; Palva, I. Production of pectin methylesterase from Erwinia chrysanthemi B374 in Bacillus subtilis (1991), Appl. Microbiol. Biotechnol., 35, 51-55.
[Laats 1997] Laats, M.M.; Grosdenis, F.; Recourt, K.; Voragen, A.G.J.; Wichers, H.J. Partial purfication and characterization of pectin methylesterase from green beans (Phaseolus vulgaris L.). (1997), J. Agric. Food Chem., 45, 572-577.
[Gainvors 1994] Gainvors, A.; Frezier, V.; Lemaresquier, H.; Lequart, C.; Aigle, M.; Belarbi, A. Detection of polygalacturonase, pectin-lyase and pectin-esterase activities in a Saccharomyces cerevisiae strain (1994), Yeast, 10, 1311-1319.
[Markovic 1992] Markovic, O.; Jörnvall, H. Disulfide bridges in tomato pectinesterase: variations from pectinesterases of other species; conservation of possible active site segments (1992), Protein Sci., 1, 1288-1292.
[Pitkänen 1992] Pitkänen, K.; Heikinheimo, R.; Pakkanen, R. Purification and characterization of Erwinia chrysanthemi B374 pectin methylesterase produced by Bacillus subtilis (1992), Enzyme Microb. Technol., 14, 832-836.
[Lim 1993] Lim, Y.M.; Chung, M.C.M. Isolation and characterization of pectin methylesterase from papaya (1993), Arch. Biochem. Biophys., 307, 15-20.
[Moustacas 1991] Moustacas, A.M.; Nari, J.; Borel, M.; Noat, G.; Ricard, J. Pectin methylesterase, metal ions and plant cell-wall extension. The role of metal ions in plant cell-wall extension (1991), Biochem. J., 279, 351-354.
[Nari 1991] Nari, J.; Noat, G.; Ricard, J. Pectin methylesterase, metal ions and plant cell-wall extension. Hydrolysis of pectin by plant cell-wall methylesterase (1991), Biochem. J., 279, 343-350.
[Shevchik 1996] Shevchik, V.E.; Condemine, G.; Hugouvieux-Cotte-Pattat, N.; Robert-Baudouy, J. Characterization of pectin methylesterase B, an outer membrane lipoprotein of Erwinia chrysanthemi 3937 (1996), Mol. Microbiol., 19, 455-466.
[van Alebeek 2003] van Alebeek, G.J.; van Scherpenzeel, K.; Beldman, G.; Schols, H.A.; Voragen, A.G. Partially esterified oligogalacturonides are the preferred substrates for pectin methylesterase of Aspergillus niger (2003), Biochem. J., 372, 211-218.
[Semenova 2003] Semenova, M.V.; Grishutin, S.G.; Gusakov, A.V.; Okunev, O.N.; Sinitsyn, A.P. Isolation and properties of pectinases from the fungus Aspergillus japonicus (2003), Biochemistry (Moscow), 68, 559-569.
[Ly Nguyen 2002] Ly Nguyen, B.; Van Loey, A.; Fachin, D.; Verlent, I.; Indrawati; Hendrickx, M.; Hendrickx, I.M. Purification, characterization, thermal, and high-pressure inactivation of pectin methylesterase from bananas (cv Cavendish) (2002), Biotechnol. Bioeng., 78, 683-691.
[Terefe 2002] Terefe, N.S.; Hendrickx, M. Kinetics of the pectin methylesterase catalyzed de-esterification of pectin in frozen food model systems (2002), Biotechnol. Prog., 18, 221-228.
[Fachin 2002] Fachin, D.; Van Loey, A.M.; Nguyen, B.L.; Verlent, I.; Indrawati; Hendrickx, M.E. Comparative Study of the inactivation kinetics of pectin methylesterase in tomato juice and purified form (2002), Biotechnol. Prog., 18, 739-744.
[Terefe 2004] Terefe, N.S.; Nhan, M.T.; Vallejo, D.; Van Loey, A.; Hendrickx, M. Modeling the kinetics of the pectin methylesterase catalyzed de-esterfication of pectin in frozen systems (2004), Biotechnol. Prog., 20, 480-490.
[Laurent 2000] Laurent, F.; Kotoujansky, A.; Bertheau, Y. Overproduction in Escherichia coli of the pectin methylesterase A from Erwinia chrysanthemi 3937: one-step purification, biochemical characterization, and production of polyclonal antibodies (2000), Can. J. Microbiol., 46, 474-480.
[Guiavarc'h 2003] Guiavarc'h, Y.; Sila, D.; Duvetter, T.; Van Loey, A.; Hendrickx, M. Influence of sugars and polyols on the thermal stability of purified tomato and cucumber pectinmethylesterases: a basis for TTI development (2003), Enzyme Microb. Technol., 33, 544-555.
[Corredig 2000] Corredig, M.; Wicker, L. Role of cations in the catalysis of thermostable pectinmethylesterase extracted from Marsh grapefruit pulp (2000), J. Agric. Food Chem., 48, 3238-3244.
[Van Den Broeck 2000] Van Den Broeck, I.; Ludikhuyze, L.R.; Van Loey, A.M.; Hendrickx, M.E. Effect of temperature and/or pressure on tomato pectinesterase activity (2000), J. Agric. Food Chem., 48, 551-558.
[Lee 2003] Lee, C.W.; Wu, M.C.; Lee, B.H.; Jiang, C.M.; Chang, H.M. Changes in molecular weight of transacylated pectin catalyzed by tomato and citrus pectinesterases as determined by gel permeation chromatography (2003), J. Agric. Food Chem., 51, 5455-5461.
[Ly-Nguyen 2003] Ly-Nguyen, B.; Van Loey, A.M.; Smout, C.; Verlent, I.; Duvetter, T.; Hendrickx, M.E. Effect of mild-heat and high-pressure processing on banana pectin methylesterase: a kinetic study (2003), J. Agric. Food Chem., 51, 7974-7979.
[Willats 2001] Willats, W.G.; Orfila, C.; Limberg, G.; Buchholt, H.C.; van Alebeek, G.J.; Voragen, A.G.; Marcus, S.E.; Christensen, T.M.; Mikkelsen, J.D.; Murray, B.S.; Knox, J.P. Modulation of the degree and pattern of methyl-esterification of pectic homogalacturonan in plant cell walls. Implications for pectin methyl esterase action, matrix properties, and cell adhesion (2001), J. Biol. Chem., 276, 19404-19413.
[Li 2002] Li, Y.Q.; Mareck, A.; Faleri, C.; Moscatelli, A.; Liu, Q.; Cresti, M. Detection and localization of pectin methylesterase isoforms in pollen tubes of Nicotiana tabacum L (2002), Planta, 214, 734-740.
[Thonar 2006] Thonar, C.; Liners, F.; Van Cutsem, P. Polymorphism and modulation of cell wall esterase enzyme activities in the chicory root during the growing season (2006), J. Exp. Bot., 57, 81-89.
[Dirix 2005] Dirix, C.; Duvetter, T.; Loey, A.V.; Hendrickx, M.; Heremans, K. The in situ observation of the temperature and pressure stability of recombinant Aspergillus aculeatus pectin methylesterase with Fourier transform IR spectroscopy reveals an unusual pressure stability of beta-helices (2005), Biochem. J., 392, 565-571.
[Tian 2006] Tian, G.W.; Chen, M.H.; Zaltsman, A.; Citovsky, V. Pollen-specific pectin methylesterase involved in pollen tube growth (2006), Dev. Biol., 294, 83-91.
[Ingallinera 2005] Ingallinera, B.; Barbagallo, R.N.; Spagna, G.; Palmeri, R.; Todaro, A. Effects of thermal treatments on pectinesterase activity determined in blood oranges juices (2005), Enzyme Microb. Technol., 36, 258-263.
[Duvetter 2005] Duvetter, T.; Van Loey, A.; Smout, C.; Verlent, I.; Nguyen, B.L.; Hendrickx, M. Aspergillus aculeatus pectin methylesterase: study of the inactivation by temperature and pressure and the inhibition by pectin methylesterase inhibitor (2005), Enzyme Microb. Technol., 36, 385-390.
[Leite 2005] Leite, K.M.d.S.C.; Tadiotti, A.C.; Baldochi, D.; Oliveira, O.M.M.F. Partial purification, heat stability and kinetic characterization of the pectinmethylesterase from Brazilian guava, Paluma cultivars (2005), Food Chem., 94, 565-572.
[Mejia-Cordova 2005] Mejia-Cordova, S.M.; Montanez, J.C.; Aguilar, C.N.; de la Luz Reyes-Vega, M.; de la Garza, H.; Hours, R.A.; Contreras-Esquivel, J.C. Extraction of pectinesterase from Jalapeno chili pepper (Capsicum annuum) and its thermal stability (2005), Food Sci. Biotechnol., 14, 185-189.
[Castro 2004] Castro, S.M.; Van Loey, A.; Saraiva, J.A.; Smout, C.; Hendrickx, M. Activity and process stability of purified green pepper (Capsicum annuum) pectin methylesterase (2004), J. Agric. Food Chem., 52, 5724-5729.
[Ciardiello 2004] Ciardiello, M.A.; Tamburrini, M.; Tuppo, L.; Carratore, V.; Giovane, A.; Mattei, B.; Camardella, L. Pectin methylesterase from kiwi and kaki fruits: Purification, characterization, and role of pH in the enzyme regulation and interaction with the kiwi proteinaceous inhibitor (2004), J. Agric. Food Chem., 52, 7700-7703.
[Ly-Nguyen 2004] Ly-Nguyen, B.; Van Loey, A.M.; Smout, C.; Verlent, I.; Duvetter, T.; Hendrickx, M.E. Effect of intrinsic and extrinsic factors on the interaction of plant pectin methylesterase and its proteinaceous inhibitor from kiwi fruit (2004), J. Agric. Food Chem., 52, 8144-8150.
[Anthon 2006] Anthon, G.E.; Barrett, D.M. Characterization of the temperature activation of pectin methylesterase in green beans and tomatoes (2006), J. Agric. Food Chem., 54, 204-211.
[Do Amaral 2005] Do Amaral, S.H.; De Assis, S.A.; Oliveira, O.M.M.D.F. Partial purification and characterization of pectin methylesterase from orange (Citrus sinensis) CV. Pera-Rio (2005), J. Food Biochem., 29, 367-380.
[Arancibia 2006] Arancibia, R.A.; Motsenbocker, C.E. Pectin methylesterase activity in vivo differs from activity in vitro and enhances polygalacturonase-mediated pectin degradation in tabasco pepper (2006), J. Plant Physiol., 163, 488-496.
[Verlent 2004] Verlent, I.; van Loey, A.; Smout, C.; Duvetter, T.; Nguyen, B.L.; Hendrickx, M.E. Changes in purified tomato pectinmethylesterase activity during thermal and high pressure treatment (2004), J. Sci. Food Agric., 84, 1839-1847.
[Bosch 2005] Bosch, M.; Cheung, A.Y.; Hepler, P.K. Pectin methylesterase, a regulator of pollen tube growth (2005), Plant Physiol., 138, 1334-1346.
[Rico 2007] Rico, D.; Martin-Diana, A.B.; Barry-Ryan, C.; Henehan, G.T.; Frias, J.M. Simultaneous modelling of the thermal degradation kinetics of pectin methylesterase in lettuce (Lactuca sativa L.) and carrot (Daucus carota L.) extracts: analysis of seasonal variation and tissue type (2007), Biosci. Biotechnol. Biochem., 71, 2383-2392.
[Fries 2007] Fries, M.; Ihrig, J.; Brocklehurst, K.; Shevchik, V.E.; Pickersgill, R.W. Molecular basis of the activity of the phytopathogen pectin methylesterase (2007), EMBO J., 26, 3879-3887.
[Verlent 2007] Verlent, I.; Hendrickx, M.; Verbeyst, L.; Van Loey, A. Effect of temperature and pressure on the combined action of purified tomato pectinmethylesterase and polygalacturonase in presence of pectin (2007), Enzyme Microb. Technol., 40, 1141-1146.
[Carbonell 2006] Carbonell, J.V.; Contreras, P.; Carbonell, L.; Navarro, J.L. Pectin methylesterase activity in juices from mandarins, oranges and hybrids (2006), Eur. Food Res. Technol., 222, 478.
[Dorokhov 2006] Dorokhov, Y.L.; Frolova, O.Y.; Skurat, E.V.; Ivanov, P.A.; Gasanova, T.V.; Sheveleva, A.A.; Ravin, N.V.; Maekinen, K.M.; Klimyuk, V.I.; Skryabin, K.G.; Gleba, Y.Y.; Atabekov, J.G. A novel function for a ubiquitous plant enzyme pectin methylesterase: the enhancer of RNA silencing (2006), FEBS Lett., 580, 3872-3878.
[Duvetter 2006] Duvetter, T.; Fraeye, I.; Sila, D.N.; Verlent, I.; Smout, C.; Hendrickx, M.; Van Loey, A. Mode of de-esterification of alkaline and acidic pectin methyl esterases at different pH conditions (2006), J. Agric. Food Chem., 54, 7825-7831.
[Plaza 2007] Plaza, L.; Duvetter, T.; Monfort, S.; Clynen, E.; Schoofs, L.; Van Loey, A.M.; Hendrickx, M.E. Purification and thermal and high-pressure inactivation of pectinmethylesterase isoenzymes from tomatoes (Lycopersicon esculentum): a novel pressure labile isoenzyme (2007), J. Agric. Food Chem., 55, 9259-9265.
[Harrison 2006] Harrison, J.E.; Beveridge, T.H. Pectinesterase activity and proximate analyses of sea buckthorn juices (2006), J. Food Sci., 71, C23-C27.
[de Assis 2007] de Assis, S.A.; Martins, A.B.; Oliveira, O.M. Purification and characterization of pectin methylesterase from acerola (Malpighia glabra L.) (2007), J. Sci. Food Agric., 87, 1845-1849.
[Pelloux 2007] Pelloux, J.; Rusterucci, C.; Mellerowicz, E.J. New insights into pectin methylesterase structure and function (2007), Trends Plant Sci., 12, 267-277.
[De-la-Pena 2008] De-la-Pena, C.; Badri, D.V.; Vivanco, J.M. Novel role for pectin methylesterase in Arabidopsis: A new function showing ribosome-inactivating protein (RIP) activity (2008), Biochim. Biophys. Acta, 1780, 773-783.
[Arotupin 2008] Arotupin, D.J.; Akinyosoye, F.A.; Onifade, A.K. Purification and characterization of pectin methylesterase from Aspergillus repens isolated from cultivated soil (2008), Afr. J. Biotechnol., 7, 1991-1998.
[Cameron 2008] Cameron, R.G.; Luzio, G.A.; Goodner, K.; Williams, M.A. Demethylation of a model homogalacturonan with a salt-independent pectin methylesterase from citrus: I. Effect of pH on demethylated block size, block number and enzyme mode of action (2008), Carbohydr. Polym., 71, 287-299.
[Luzio 2008] Luzio, G.A.; Cameron, R.G. Demethylation of a model homogalacturonan with the salt-independent pectin methylesterase from citrus. II. Structure--function analysis (2008), Carbohydr. Polym., 71, 300-309.
[Van Buggenhout 2008] Van Buggenhout, S.; Grauwet, T.; Van Loey, A.; Hendrickx, M. Use of pectinmethylesterase and calcium in osmotic dehydration and osmodehydrofreezing of strawberries (2008), Eur. Food Res. Technol., 226, 1145-1154.
[Plaza 2008] Plaza, L.; Duvetter, T.; Van der Plancken, I.; Meersman, F.; Van Loey, A.; Hendrickx, M. Influence of environmental conditions on thermal stability of recombinant Aspergillus aculeatus pectinmethylesterase (2008), Food Chem., 111, 912-920.
[Carvalho 2008] Carvalho, A.B.; de Assis, S.A.; Leite, K.M.; Bach, E.E.; Oliveira, O.M. Pectin methylesterase activity and ascorbic acid content from guava fruit, cv. Predilecta, in different phases of development (2008), Int. J. Food Sci. Nutr., 60, 255-265.
[Diano 2008] Diano, N.; Grimaldi, T.; Bianco, M.; Rossi, S.; Gabrovska, K.; Yordanova, G.; Godjevargova, T.; Grano, V.; Nicolucci, C.; Mita, L.; Bencivenga, U.; Canciglia, P.; Mita, D.G. Apple juice clarification by immobilized pectolytic enzymes in packed or fluidized bed reactors (2008), J. Agric. Food Chem., 56, 11471-11477.
[Zhi 2008] Zhi, X.; Zhang, Y.; Hu, X.; Wu, J.; Liao, X. Inactivation of apple pectin methylesterase induced by dense phase carbon dioxide (2008), J. Agric. Food Chem., 56, 5394-5400.
[Hirsch 2008] Hirsch, A.R.; Foerch, K.; Neidhart, S.; Wolf, G.; Carle, R. Effects of thermal treatments and storage on pectin methylesterase and peroxidase activity in freshly squeezed orange juice (2008), J. Agric. Food Chem., 56, 5691-5699.
[Sampedro 2008] Sampedro, F.; Rodrigo, D.; Hendrickx, M. Inactivation kinetics of pectin methyl esterase under combined thermal-high pressure treatment in an orange juice-milk beverage (2008), J. Food Eng., 86, 133-139.
[Karakus 2009] Karakus, E.; Pekyardimci, S. Immobilization of apricot pectinesterase (Prunus armeniaca L.) on porous glass beads and its characterization (2009), J. Mol. Catal. B, 56, 13-19.
[Draye 2008] Draye, M.; Van Cutsem, P. Pectin methylesterases induce an abrupt increase of acidic pectin during strawberry fruit ripening (2008), J. Plant Physiol., 165, 1152-1160.
[Lee 2008] Lee, H.; Rivner, J.; Urbauer, J.L.; Garti, N.; Wicker, L. De-esterification pattern of Valencia orange pectinmethylesterases and characterization of modified pectins (2008), J. Sci. Food Agric., 88, 2102-2110.
[Gasanova 2008] Gasanova, T.V.; Skurat, E.V.; Frolova, O.Y.; Semashko, M.A.; Dorokhov, Y.L. Pectin methylesterase as a factor of plant transcriptome stability (2008), Mol. Biol., 42, 421-429.
[Lewis 2008] Lewis, K.C.; Selzer, T.; Shahar, C.; Udi, Y.; Tworowski, D.; Sagi, I. Inhibition of pectin methyl esterase activity by green tea catechins (2008), Phytochemistry, 69, 2586-2592.
[Mach 2008] Mach, J. Will remodel to suit: cellulose binding protein secreted by a parasitic nematode interacts with Arabidopsis pectin methylesterase (2008), Plant Cell, 20, 2927.
[Hewezi 2008] Hewezi, T.; Howe, P.; Maier, T.R.; Hussey, R.S.; Mitchum, M.G.; Davis, E.L.; Baum, T.J. Cellulose binding protein from the parasitic nematode Heterodera schachtii interacts with Arabidopsis pectin methylesterase: cooperative cell wall modification during parasitism (2008), Plant Cell, 20, 3080-3093.
[Dedeurwaerder 2009] Dedeurwaerder, S.; Menu-Bouaouiche, L.; Mareck, A.; Lerouge, P.; Guerineau, F. Activity of an atypical Arabidopsis thaliana pectin methylesterase (2009), Planta, 229, 311-321.
[Ozler 2008] Ozler, A.; Karakus, E.; Pekyardimci, S. Purification and biochemical characteristics of pectinesterase from Malatya apricot (Prunus armeniaca L.) (2008), Prep. Biochem. Biotechnol., 38, 358-375.
[Karakus 2008] Karakus, E.; Ozler, A.; Pekyardimci, S. Noncovalent immobilization of pectinesterase (Prunus armeniaca L.) onto bentonite (2008), Artif. Cells Blood Substit. Immobil. Biotechnol., 36, 535-550.
[Suryam 2008] Suryam, A.; Charya, M. Pectin methyl esterase (PME) Production by six fruit rot fungi (2008), Asian J. Microbiol. Biotechnol. Environ. Sci., 10, 793-796.
[Tran 2007] Tran, U.C.; Clarke, C.F. Endogenous synthesis of coenzyme Q in eukaryotes (2007), Mitochondrion, 7, 62-71.
[Bruhn 2009] Bruhn, D.; Mikkelsen, T.N.; Obro, J.; Willats, W.G.; Ambus, P. Effects of temperature, ultraviolet radiation and pectin methyl esterase on aerobic methane release from plant material (2009), Plant Biol., 11 Suppl 1, 43-48.
[Lacampagne 2010] Lacampagne, S.; Lambert, C.; Belleau-Deytieux, C.; LHyvernay, A.; Don่che, B.; Geny, L. Expression, activity and cellular localization of pectin methylesterase in grape berry skin during ripening (2010), Acta Hortic., 877, 1057-1062.
[Videcoq 2011] Videcoq, P.; Garnier, C.; Robert, P.; Bonnin, E. Influence of calcium on pectin methylesterase behaviour in the presence of medium methylated pectins (2011), Carbohydr. Polym., 86, 1657-1664.
[Jolie 2010] Jolie, R.P.; Duvetter, T.; Van Loey, A.M.; Hendrickx, M.E. Pectin methylesterase and its proteinaceous inhibitor: a review (2010), Carbohydr. Res., 345, 2583-2595.
[Hirsch 2011] Hirsch, A.; Alexandra, K.; Carle, R.; Neidhart, S. Impact of minimal heat-processing on pectin methylesterase and peroxidase activity in freshly squeezed Citrus juices (2011), Eur. Food Res. Technol., 232, 71-81.
[Cameron 2011] Cameron, R.G.; Luzio, G.A.; Vasu, P.; Savary, B.J.; Williams, M.A. Enzymatic modification of a model homogalacturonan with the thermally tolerant pectin methylesterase from Citrus: 1. Nanostructural characterization, enzyme mode of action, and effect of pH (2011), J. Agric. Food Chem., 59, 2717-2724.
[Wu 2010] Wu, H.C.; Hsu, S.F.; Luo, D.L.; Chen, S.J.; Huang, W.D.; Lur, H.S.; Jinn, T.L. Recovery of heat shock-triggered released apoplastic Ca2+ accompanied by pectin methylesterase activity is required for thermotolerance in soybean seedlings (2010), J. Exp. Bot., 61, 2843-2852.
[Ross 2011] Ross, H.A.; Wright, K.M.; McDougall, G.J.; Roberts, A.G.; Chapman, S.N.; Morris, W.L.; Hancock, R.D.; Stewart, D.; Tucker, G.A.; James, E.K.; Taylor, M.A. Potato tuber pectin structure is influenced by pectin methyl esterase activity and impacts on cooked potato texture (2011), J. Exp. Bot., 62, 371-381.
[Oikawa 2011] Oikawa, P.Y.; Giebel, B.M.; da Silveira Lobo OReilly Sternberg, L.; Li, L.; Timko, M.P.; Swart, P.K.; Riemer, D.D.; Mak, J.E.; Lerdau, M.T. Leaf and root pectin methylesterase activity and 13C/12C stable isotopic ratio measurements of methanol emissions give insight into methanol production in Lycopersicon esculentum (2011), New Phytol., 191, 1031-1040.
[Guenin 2011] Guenin, S.; Mareck, A.; Rayon, C.; Lamour, R.; Assoumou Ndong, Y.; Domon, J.M.; Senechal, F.; Fournet, F.; Jamet, E.; Canut, H.; Percoco, G.; Mouille, G.; Rolland, A.; Rusterucci, C.; Guerineau, F.; Van Wuytswinkel, O.; Gillet, F.; Driouich, A.; Lerouge, P.; Gutierrez, L.; Pelloux, J. Identification of pectin methylesterase 3 as a basic pectin methylesterase isoform involved in adventitious rooting in Arabidopsis thaliana (2011), New Phytol., 192, 114-126.
[Hsiao 2011] Hsiao, Y.M.; Liu, Y.F.; Huang, Y.L.; Lee, P.Y. Transcriptional analysis of pmeA gene encoding a pectin methylesterase in Xanthomonas campestris pv. campestris (2011), Res. Microbiol., 162, 270-278.
[Spelbrink 2014] Spelbrink, R.E.; Giuseppin, M.L. Large-scale single step partial purification of potato pectin methylesterase that enables the use in major food applications (2014), Appl. Biochem. Biotechnol., 174, 1998-2006.
[Tu 2014] Tu, T.; Bai, Y.; Luo, H.; Ma, R.; Wang, Y.; Shi, P.; Yang, P.; Meng, K.; Yao, B. A novel bifunctional pectinase from Penicillium oxalicum SX6 with separate pectin methylesterase and polygalacturonase catalytic domains (2014), Appl. Microbiol. Biotechnol., 98, 5019-5028.
[Mercadante 2013] Mercadante, D.; Melton, L.D.; Jameson, G.B.; Williams, M.A.; De Simone, A. Substrate dynamics in enzyme action: rotations of monosaccharide subunits in the binding groove are essential for pectin methylesterase processivity (2013), Biophys. J., 104, 1731-1739.
[Jiang 2014] Jiang, X.; Jia, Q.; Chen, L.; Chen, Q.; Yang, Q. Recombinant expression and inhibition mechanism analysis of pectin methylesterase from Aspergillus flavus (2014), FEMS Microbiol. Lett., 355, 12-19.
[Vandevenne 2011] Vandevenne, E.; Van Buggenhout, S.; Peeters, M.; Compernolle, G.; Declerck, P.; Hendrickx, M.; Van Loey, A.; Gils, A. Development of an immunological toolbox to detect endogenous and exogenous pectin methylesterase in plant-based food products (2011), Food Res. Int., 44, 931-939.
[Savary 2013] Savary, B.J.; Vasu, P.; Cameron, R.G.; McCollum, T.G.; Nunez, A. Structural characterization of the thermally tolerant pectin methylesterase purified from Citrus sinensis fruit and its gene sequence (2013), J. Agric. Food Chem., 61, 12711-12719.
[Lionetti 2012] Lionetti, V.; Cervone, F.; Bellincampi, D. Methyl esterification of pectin plays a role during plant-pathogen interactions and affects plant resistance to diseases (2012), J. Plant Physiol., 169, 1623-1630.
[Jiang 2013] Jiang, X.; Chen, P.; Yin, M.; Yang, Q. Constitutive expression, purification and characterisation of pectin methylesterase from Aspergillus niger in Pichia pastoris for potential application in the fruit juice industry (2013), J. Sci. Food Agric., 93, 375-381.
[Raiola 2011] Raiola, A.; Lionetti, V.; Elmaghraby, I.; Immerzeel, P.; Mellerowicz, E.J.; Salvi, G.; Cervone, F.; Bellincampi, D. Pectin methylesterase is induced in Arabidopsis upon infection and is necessary for a successful colonization by necrotrophic pathogens (2011), Mol. Plant Microbe Interact., 24, 432-440.
[Hongo 2012] Hongo, S.; Sato, K.; Yokoyama, R.; Nishitani, K. Demethylesterification of the primary wall by pectin methylesterase35 provides mechanical support to the Arabidopsis stem (2012), Plant Cell, 24, 2624-2634.
[de Freitas 2012] de Freitas, S.T.; Handa, A.K.; Wu, Q.; Park, S.; Mitcham, E.J. Role of pectin methylesterases in cellular calcium distribution and blossom-end rot development in tomato fruit (2012), Plant J., 71, 824-835.
[Dixit 2013] Dixit, S.; Upadhyay, S.K.; Singh, H.; Pandey, B.; Chandrashekar, K.; Verma, P.C. Pectin methylesterase of Datura species, purification, and characterization from Datura stramonium and its application (2013), Plant Signal. Behav., 8, e25681.
[Kant 2012] Kant, S.; Gupta, R. Purification of pectin methylesterase from Lycopersicon esculentum and its application (2012), Protein Pept. Lett., 19, 1205-1211.
[Torres 2016] Torres, E.F.; Gonzalez-M, G.; Klotz, B.; Rodrigo, D. Effects of high hydrostatic pressure and temperature increase on Escherichia coli spp. and pectin methyl esterase inactivation in orange juice (2016), Food Sci. Technol. Int., 22, 173-180 .
[Jeong 2015] Jeong, H.Y.; Nguyen, H.P.; Lee, C. Genome-wide identification and expression analysis of rice pectin methylesterases implication of functional roles of pectin modification in rice physiology (2015), J. Plant Physiol., 183, 23-29 .
[Jeong 2018] Jeong, H.Y.; Nguyen, H.P.; Eom, S.H.; Lee, C. Integrative analysis of pectin methylesterase (PME) and PME inhibitors in tomato (Solanum lycopersicum) identification, tissue-specific expression, and biochemical characterization (2018), Plant Physiol. Biochem., 132, 557-565 .
[de los Santos 2020] de los Santos, M.; Jacobi, S.; Miñarro, M.; Balsalobre, J.; Guillén, A.; Gorbe, M. Kinetic characterization, thermal and pH inactivation study of peroxidase and pectin methylesterase from tomato (Solanum betaceum) (2020), Food Sci. Technol., 40, 273-279 .